Organism: Homo sapiens

Regulation collected from pathway and interaction resources:
ATG7 (Ubiquitin-like modifier-activating enzyme ATG7) activates [this gene product] [AlzPathway, HINT, HPRD, SPIKE, Wang; PMID 15197469, 20562859, 24186333, 26043688, 33961781, 11825910]
MAP1LC3A (Microtubule-associated protein 1 light chain 3 alpha) activates [this gene product] [BioGRID, HINT, InnateDB, SIGNOR, SPIKE; PMID 19838173, 25503391, 16303767, 20061800, 20562859, 22170151]
MAP1LC3B (Microtubule-associated protein 1 light chain 3 beta) activates [this gene product] [HINT, HPRD, IntAct, SIGNOR, SPIKE; PMID 18083104, 20562859, 35271311, 16303767, 22170151, 17145710]
MAP1LC3C (Microtubule-associated protein 1 light chain 3 gamma) activates [this gene product] [SIGNOR, SPIKE; PMID 22170151, 20562859]
ATG12+ATG5 complex activates [this gene product] [SPIKE; PMID 17986448]
CFLAR (CASP8 and FADD-like apoptosis regulator) inhibits [this gene product] [InnateDB, KEGG, SPIKE; PMID 19838173]
TP63 (Tumor protein 63) acts on [this gene product] [ARN; PMID 22356768]
AR (Androgen receptor) regulates transcription of [this gene product] [HTRIdb; PMID 20610535]
hsa-miR-204-5p targets the mRNA of [this gene product] [miRTarBase; PMID 31549407, 31849486]
hsa-miR-10a-3p targets the mRNA of [this gene product] [ncRDeathDB; PMID 23622248]
hsa-miR-10a-5p targets the mRNA of [this gene product] [ncRDeathDB; PMID 23622248]
hsa-miR-155* targets the mRNA of [this gene product] [ncRDeathDB; PMID 22135297]
hsa-miR-155-5p targets the mRNA of [this gene product] [ncRDeathDB; PMID 22135297]
Binding partners, no direction known: AMBRA1 [SPIKE; PMID 20562859]; ATG12 [BioGRID, DIP, HINT, HPRD, HuRI, InnateDB, IntAct, SPIKE; PMID 20723759, 23202584, 12207896, 17353931, 20562859, 24186333, 24191030, 30778222, 33961781, 35271311, 11825910, 32296183, 17145710]; ATG5 [HINT, InnateDB; PMID 20562859, 24186333, 33961781, 35271311, 12207896]; CCT2 [SPIKE; PMID 20562859]; CCT3 [SPIKE; PMID 20562859]; CCT7 [SPIKE; PMID 20562859]; GABARAPL1 [SPIKE; PMID 20562859]; OBSL1 [SPIKE; PMID 20562859]

Intercellular roles and location: intracellular
SIGNOR pathways: Autophagy

Target: ATG3
Identifier: Q9NT62
Protein name: Ubiquitin-like-conjugating enzyme ATG3